Molecular basis for IL-31 production and IL-31-mediated itch transmission: from biology to drug development
The molecular basis for IL-31 production and IL-31-mediated itch transmission: from biology to drug development. Kazufumi Kunimura, et al. Int Immunol. 2021 Dec;33(12):731-736. PMC8633599, F2

A scheme of the IL-31-mediated itch signaling pathway. In the atopic skin lesion, IL-31 is largely secreted by helper T cells and activates specific pruriceptors, resulting in the release of NKB from DRG neurons. NKB binds NK3R and induces the release of GRP to transmit the IL-31-induced itch sensation in the spinal cord. On the other hand, histamine-induced or chloroquine-induced pruritus is transmitted via Nppb and GRP, independent of the NKB–NK3R signaling pathway.

Text mining of the figure suggests these Homo sapiens genes: NPPB, GRP, GRPR, ITCH
